# TNFR1 signaling complex I, membrane-bound

Organism: Homo sapiens
Source: CORUM
Cell line: HT1080 cells
Purification: coimmunoprecipitation
Reference: PMID 12887920

Membrane-associated complex I triggers an NF-kappaB response but not apoptosis, while cytoplasmic complex II induces apoptosis, provided that the NF-kappaB signaling of complex I does not induce the expression of anti-apoptotic proteins such as FLIPL. Thus, TNFR1-mediated-signal transduction includes a checkpoint, resulting in cell death (via complex II) in instances where the initial signal (via complex I, NF-kappa B) fails to be activated (PMID: 12887920).

Subunits (5):
- BIRC2 (baculoviral IAP repeat containing 2): Baculoviral IAP repeat-containing protein 2
- RIPK1 (receptor interacting serine/threonine kinase 1): Receptor-interacting serine/threonine-protein kinase 1
- TNFRSF1A (TNF receptor superfamily member 1A): Tumor necrosis factor receptor superfamily member 1A
- TRADD (TNFRSF1A associated via death domain): Tumor necrosis factor receptor type 1-associated DEATH domain protein
- TRAF2 (TNF receptor associated factor 2): TNF receptor-associated factor 2

Synonyms: TNFR1-associated pro-inflammatory complex I, membrane-bound; Complex I
Functions: tumor necrosis factor receptor superfamily complex; tumor necrosis factor receptor activity; plasma membrane; activation of NF-kappaB-inducing kinase activity; tumor necrosis factor-mediated signaling pathway; negative regulation of apoptotic process; regulation of inflammatory response; positive regulation of NF-kappaB transcription factor activity
